Data on one enzyme class from the literature (BRENDA) (part 2 of 2)
Reaction: UDP-N-acetyl-D-glucosamine + beta-D-galactosyl-(1->4)-N-acetyl-D-glucosaminyl-R = UDP + N-acetyl-beta-D-glucosaminyl-(1->3)-beta-D-galactosyl-(1->4)-N-acetyl-D-glucosaminyl-R
Natural substrates and products in Mus musculus: beta3GnT7 may play a role in preventing cells from migrating out of the original tissues and invading surrounding tissues [Kataoka 2002]; biosynthesis of Ii core glycosphingolipids [Basu 1984]; B3gnt1 null females are fertile, the B3gnt1 null males are not able to sire litters at the expected rate when mated to either wild type or B3gnt1-null females [Biellmann 2008]
Substrates and products in Mus musculus: UDP-N-acetyl-D-glucosamine + asialo alpha1-acid glycoprotein -> ? (sialic acid depleted alpha1-acid glycoprotein, 30% of the activity with neolactotetraosylceramide) [Basu 1984]; UDP-N-acetyl-D-glucosamine + beta-D-galactosyl-1,4-N-acetyl-beta-D-glucosaminyl-1,3-beta-D-galactosyl-1,4-beta-D-glucosylceramide -> UDP + N-acetyl-D-glucosaminyl-1,3-beta-D-galactosyl-1,4-N-acetyl-beta-D-glucosaminyl-1,3-beta-D-galactosyl-1,4-beta-D-glucosylceramide (i.e. neolactotetraosylceramide, GlcNAcT-2, synthesis in vitro of Ii core glycosphingolipids) [Basu 1984]; UDP-N-acetyl-D-glucosamine + lactosylceramide -> ? (15% of the activity with neolactotetraosylceramide) [Basu 1984]
Metals and ions in Mus musculus: Ca2+ (activates, 48% as effective as Mn2+) [Basu 1984]; Co2+ (activates, 52% as effective as Mn2+) [Basu 1984]; Mn2+ (requirement, Km: 1.25 mM, Mn2+ cannot be replaced by Mg2+, Zn2+, Cu2+ or Cd2+) [Basu 1984]; not activated by Mg2+, Zn2+, Cu2+ or Cd2+ [Basu 1984]
Activators (+) in Mus musculus: detergent (activates, reaction rate is optimal at detergent:protein ratio of 1.6 in Triton CF-54 or X-100, 1:3 in Nonidet P-40) [Basu 1984]; Nonidet P-40 (reaction rate is optimal at detergent:protein ratio of 1:3) [Basu 1984]; Triton CF-54 (reaction rate is optimal at detergent:protein ratio of 1:6) [Basu 1984]; Triton X-100 (reaction rate is optimal at detergent:protein ratio of 1:6) [Basu 1984]
Inhibitors (-) in Mus musculus: EDTA [Basu 1984]
KM in Mus musculus: 0.09 mM for neolactotetraosylceramide [Basu 1984]; 0.33 mM for UDP-N-acetyl-D-glucosamine (solubilized enzyme) [Basu 1984]; 2.5 mM for UDP-N-acetyl-D-glucosamine (membrane-bound enzyme) [Basu 1984]
Localisation in Mus musculus: membrane [Basu 1984]
Source tissue in Mus musculus: cerebellum (very weak expression of beta3GnT7) [Kataoka 2002]; cerebrum (very weak expression of beta3GnT7) [Kataoka 2002]; colon (beta3GnT7 is most strongly expressed in the placenta and colon) [Kataoka 2002]; FM3A cell (breast cancer cell line, higher expression of beta3GnT7 in cancer cell lines with low degrees of invasiveness) [Kataoka 2002]; heart (very weak expression of beta3GnT7) [Kataoka 2002]; kidney (moderate expression of beta3GnT7) [Kataoka 2002]; KLN205 cell (KLN205-MUC1, lung cancer cell line, higher expression of beta3GnT7 in cancer cell lines with low degrees of invasiveness) [Kataoka 2002]; lung (moderate expression of beta3GnT7) [Kataoka 2002]; placenta (beta3GnT7 is most strongly expressed in the placenta at the later stages of gestation and in colon) [Kataoka 2002]; small intestine (moderate expression of beta3GnT7) [Kataoka 2002]; stomach (moderate expression of beta3GnT7) [Kataoka 2002]; testis (very weak expression of beta3GnT7) [Kataoka 2002]; P-1798 cell (lymphoma cell line) [Basu 1984]
Subunits in Mus musculus: x * 45000, calculated from the amino acid sequence [Kataoka 2002]
Molecular weight in Mus musculus: 45000 Da (x * 45000, calculated from the amino acid sequence) [Kataoka 2002]
pH optimum in Mus musculus: pI: 8.7 [Kataoka 2002]; 7-8 [Basu 1984]
Cloning in Mus musculus: cDNA from placenta encoding beta3GnT7 is cloned and partially characterized, open reading frame encodes a 397-amino acids protein [Kataoka 2002]
Application in Mus musculus: medicine (enzyme may be used as diagnostic marker of human cancer or as target molecule for the development of a new therapy) [Kataoka 2002]
Substrates and products in Helicobacter pylori: Galbeta(1->4)GlcNAcbeta(1->3)[Galbeta(1->4)GlcNAcbeta(1->6)]GalNAcalpha-OCH(CH3)CH(NH2)CO2H -> UDP + GlcNAcbeta(1->3)Galbeta(1->4)GlcNAcbeta(1->3)[Galbeta(1->4)GlcNAcbeta(1->6)]GalNAcalpha-OCH(CH3)CH(NH2)CO2H (115% activity compared to Galbeta(1->4)GlcNAcbeta-O(CH2)3N3) [Peng 2012]; the enzyme shows no activity on a terminal Gal with Neu5Acalpha(2->6) substitution. Terminal galactose with alpha-linkage, Galalpha(1->3)Gal or Galalpha(1->4)Gal is not an acceptor substrate for the enzyme [Peng 2012]; UDP-N-acetyl-D-glucosamine + Fucalpha(1->2)Galbeta(1->4)GlcNAcbeta-O(CH2)3N3 -> UDP + GlcNAcbeta(1->3)[Fucalpha(1->2)]Galbeta(1->4)GlcNAcbeta-O(CH2)3N3 (32% activity compared to Galbeta(1->4)GlcNAcbeta-O(CH2)3N3) [Peng 2012]; UDP-N-acetyl-D-glucosamine + Galbeta(1->3)GalNAcalpha-OCH(CH3)CH(NH2)CO2H -> UDP + GlcNAcbeta(1->3)Galbeta(1->3)GalNAcalpha-OCH(CH3)CH(NH2)CO2H (48% activity compared to Galbeta(1->4)GlcNAcbeta-O(CH2)3N3) [Peng 2012]; UDP-N-acetyl-D-glucosamine + Galbeta(1->3)GalNAcbeta-O(CH2)2NH2 -> UDP + GlcNAcbeta(1->3)Galbeta(1->3)GalNAcbeta-O(CH2)2NH2 (76% activity compared to Galbeta(1->4)GlcNAcbeta-O(CH2)3N3) [Peng 2012]; UDP-N-acetyl-D-glucosamine + Galbeta(1->3)GalNAcbeta-pNP -> UDP + GlcNAcbeta(1->3)Galbeta(1->3)GalNAcbeta-pNP (poor acceptor, 23% activity compared to Galbeta(1->4)GlcNAcbeta-O(CH2)3N3) [Peng 2012]; UDP-N-acetyl-D-glucosamine + Galbeta(1->3)GlcNAcbeta-O(CH2)3N3 -> UDP + GlcNAcbeta(1->3)Galbeta(1->3)GlcNAcbeta-O(CH2)3N3 (48% activity compared to Galbeta(1->4)GlcNAcbeta-O(CH2)3N3) [Peng 2012]; UDP-N-acetyl-D-glucosamine + Galbeta(1->3)[Galbeta(1->4)GlcNAcbeta(1->6)]GalNAcalpha-OCH(CH3)CH(NH2)CO2H -> UDP + GlcNAcbeta(1->3)Galbeta(1->3)[Galbeta(1->4)GlcNAcbeta(1->6)]GalNAcalpha-OCH(CH3)CH(NH2)CO2H (101% activity compared to Galbeta(1->4)GlcNAcbeta-O(CH2)3N3) [Peng 2012]; UDP-N-acetyl-D-glucosamine + Galbeta(1->3)[GlcNAcbeta(1->6)]GalNAcalpha-OCH(CH3)CH(NH2)CO2H -> UDP + GlcNAcbeta(1->3)Galbeta(1->3)[GlcNAcbeta(1->6)]GalNAcalpha-OCH(CH3)CH(NH2)CO2H (28% activity compared to Galbeta(1->4)GlcNAcbeta-O(CH2)3N3) [Peng 2012]; UDP-N-acetyl-D-glucosamine + Galbeta(1->4)Glcbeta-O(CH2)3N3 -> UDP + GlcNAcbeta(1->3)Galbeta(1->4)Glcbeta-O(CH2)3N3 (65% activity compared to Galbeta(1->4)GlcNAcbeta-O(CH2)3N3) [Peng 2012]; UDP-N-acetyl-D-glucosamine + Galbeta(1->4)GlcNAc -> UDP + GlcNAcbeta(1->3)Galbeta(1->4)GlcNAc (73% activity compared to Galbeta(1->4)GlcNAcbeta-O(CH2)3N3) [Peng 2012]; UDP-N-acetyl-D-glucosamine + Galbeta(1->4)GlcNAcbeta(1->3)Galbeta(1->4)GlcNAcbeta(1->3)Galbeta(1->4)GlcNAcbeta(1->3)Galbeta(1->4)GlcNAcbeta-O(CH2)3N3 -> UDP + GlcNAcbeta(1->3)Galbeta(1->4)GlcNAcbeta(1->3)Galbeta(1->4)GlcNAcbeta(1->3)Galbeta(1->4)GlcNAcbeta(1->3)Galbeta(1->4)GlcNAcbeta-O(CH2)3N3 (107% activity compared to Galbeta(1->4)GlcNAcbeta-O(CH2)3N3) [Peng 2012]
Substrates and products in Helicobacter pylori: UDP-N-acetyl-D-glucosamine + Galbeta(1->4)GlcNAcbeta(1->3)Galbeta(1->4)GlcNAcbeta(1->3)Galbeta(1->4)GlcNAcbeta-O(CH2)3N3 -> UDP + GlcNAcbeta(1->3)Galbeta(1->4)GlcNAcbeta(1->3)Galbeta(1->4)GlcNAcbeta(1->3)Galbeta(1->4)GlcNAcbeta-O(CH2)3N3 (101% activity compared to Galbeta(1->4)GlcNAcbeta-O(CH2)3N3) [Peng 2012]; UDP-N-acetyl-D-glucosamine + Galbeta(1->4)GlcNAcbeta(1->3)Galbeta(1->4)GlcNAcbeta-O(CH2)3N3 -> UDP + GlcNAcbeta(1->3)Galbeta(1->4)GlcNAcbeta(1->3)Galbeta(1->4)GlcNAcbeta-O(CH2)3N3 (90% activity compared to Galbeta(1->4)GlcNAcbeta-O(CH2)3N3) [Peng 2012]; UDP-N-acetyl-D-glucosamine + Galbeta(1->4)GlcNAcbeta(1->3)GalNAcalpha-OCH(CH3)CH(NH2)CO2H -> UDP + GlcNAcbeta(1->3)Galbeta(1->4)GlcNAcbeta(1->3)GalNAcalpha-OCH(CH3)CH(NH2)CO2H (57% activity compared to Galbeta(1->4)GlcNAcbeta-O(CH2)3N3) [Peng 2012]; UDP-N-acetyl-D-glucosamine + Galbeta(1->4)GlcNAcbeta(1->6)GalNAcalpha-OCH(CH3)CH(NH2)CO2H -> UDP + GlcNAcbeta(1->3)Galbeta(1->4)GlcNAcbeta(1->6)GalNAcalpha-OCH(CH3)CH(NH2)CO2H (101% activity compared to Galbeta(1->4)GlcNAcbeta-O(CH2)3N3) [Peng 2012]; UDP-N-acetyl-D-glucosamine + Galbeta(1->4)GlcNAcbeta(1->6)[GlcNAcbeta(1->4)]Galbeta(1->4)GlcNAcbeta-pNP -> UDP + GlcNAcbeta(1->3)Galbeta(1->4)GlcNAcbeta(1->6)[GlcNAcbeta(1->4)]Galbeta(1->4)GlcNAcbeta-pNP (104% activity compared to Galbeta(1->4)GlcNAcbeta-O(CH2)3N3) [Peng 2012]; UDP-N-acetyl-D-glucosamine + Galbeta(1->4)GlcNAcbeta-O(CH2)3N3 -> UDP + GlcNAcbeta(1->3)Galbeta(1->4)GlcNAcbeta-O(CH2)3N3 (100% activity) [Peng 2012]; UDP-N-acetyl-D-glucosamine + Galbeta(1->4)[Fucalpha(1->3)]GlcNAcbeta-O(CH2)3N3 -> UDP + GlcNAcbeta(1->3)Galbeta(1->4)[Fucalpha(1->3)]GlcNAcbeta-O(CH2)3N3 (26% activity compared to Galbeta(1->4)GlcNAcbeta-O(CH2)3N3) [Peng 2012]
KM in Helicobacter pylori: 1.445 mM for UDP-N-acetyl-D-glucosamine (using Galbeta(1->3)[GlcNAcbeta(1->6)]GalNAcalpha-OCH(CH3)CH(NH2)CO2H as acceptor, in cacodylate buffer (100 mM, pH 7.5), at 37°C) [Peng 2012]; 1.487 mM for UDP-N-acetyl-D-glucosamine (using Galbeta(1->4)GlcNAcbeta-O(CH2)3N3 as acceptor, in cacodylate buffer (100 mM, pH 7.5), at 37°C) [Peng 2012]; 2.082 mM for UDP-N-acetyl-D-glucosamine (using Galbeta(1->3)GalNAcalpha-OCH(CH3)CH(NH2)CO2H as acceptor, in cacodylate buffer (100 mM, pH 7.5), at 37°C) [Peng 2012]; 15.97 mM for UDP-N-acetyl-D-glucosamine (using Galbeta(1->3)GlcNAcbeta-O(CH2)3N3 as acceptor, in cacodylate buffer (100 mM, pH 7.5), at 37°C) [Peng 2012]
Natural substrates and products in Cricetulus griseus: UDP-N-acetyl-D-glucosamine + poly-N-acetyllactosamine -> ? (synthesis of N-acetyllactosamine repeats in Asn-linked oligosaccharides is enhanced by an increase of enzyme) [Hummel 1997]
Substrates and products in Cricetulus griseus: UDP-N-acetylglucosamine + N-acetyllactosamine -> UDP + GlcNAcbeta(1-3)Galbeta(1-4)GlcNAc [Hummel 1997]
Source tissue in Cricetulus griseus: CHO cell (Pro-5 and Lec2 CHO cells) [Hummel 1997]
Natural substrates and products in Mus musculus beta3GnT7: beta3GnT7 may play a role in preventing cells from migrating out of the original tissues and invading surrounding tissues [Kataoka 2002]

Enzyme: EC 2.4.1.149: N-acetyllactosaminide beta-1,3-N-acetylglucosaminyltransferase.
Protein in Mus musculus: B3gnt7 (Q8K0J2) (beta3GnT7) [Kataoka 2002]; studied in [Basu 1984, Biellmann 2008]
Names used in Mus musculus: beta3GnT7 [Kataoka 2002]; B3gnt1 [Biellmann 2008]; beta1-3 N-acetylglucosaminyltransferase-1 [Biellmann 2008]
Protein in Helicobacter pylori: studied in [Peng 2012]
Names used in Helicobacter pylori: beta1,3-N-acetylglucosaminyltransferase [Peng 2012]; beta3GlcNAcT [Peng 2012]; JHP1032 [Peng 2012]
Protein in Cricetulus griseus: studied in [Hummel 1997]
Protein in Mus musculus beta3GnT7: B3gnt7 (Q8K0J2) (beta3GnT7) [Kataoka 2002]

References:
[Kataoka 2002] Kataoka, K.; Huh, N.h. A novel beta1,3-N-acetylglucosaminyltransferase involved in invasion of cancer cells as assayed in vitro (2002), Biochem. Biophys. Res. Commun., 294, 843-848.
[Hummel 1997] Hummel, M.; Hedrich, H.C.; Hasilik, A. Elongation of N-acetyllactosamine repeats in diantennary oligosaccharides (1997), Eur. J. Biochem., 245, 428-433.
[Basu 1984] Basu, M.; Basu, S. Biosynthesis in vitro of Ii core glycosphingolipids from neolactotetraosylceramide by beta1-3- and beta1-6-N-acetylglucosaminyltransferases from mouse T-lymphoma (1984), J. Biol. Chem., 259, 12557-12562.
[Biellmann 2008] Biellmann, F.; Henion, T.R.; Burki, K.; Hennet, T. Impaired sexual behavior in male mice deficient for the beta 1-3 N-acetylglucosaminyltransferase-I gene (2008), Mol. Reprod. Dev., 75, 699-706.
[Peng 2012] Peng, W.; Pranskevich, J.; Nycholat, C.; Gilbert, M.; Wakarchuk, W.; Paulson, J.C.; Razi, N. Helicobacter pylori beta1,3-N-acetylglucosaminyltransferase for versatile synthesis of type 1 and type 2 poly-LacNAcs on N-linked, O-linked and I-antigen glycans (2012), Glycobiology, 22, 1453-1464.